Organism: Mus musculus
Assembly: Homotetramer

Components:
1. Ryr1 (Ryanodine receptor 1, UniProt E9PZQ0), 4 copies

Ligands: Calmodulin (P62204).; FKBP1A (P26883).; CACNA1S (A3KPC9).; TRDN (E9Q9K5).; ASPH (Q8BSY0).; Calcium ions (Ca+2) (CHEBI:29108).; ATP (CHEBI:15422). .; Magnesium ions (Mg+2) (CHEBI:18420).; S100A1 (P56565).; Homer-1c (or VESLl-1L) (Q9Z2Y3-1)
Rhea reactions: RHEA:29671
Evidence: biological system reconstruction evidence based on orthology evidence used in manual assertion (ECO:0005544)
References: PMID 15276012, PMID 16084392, PMID 22822064, PMID 20961976, PMID 18003898, PMID 38507485

Complex: Ryanodine 1 complex
Complex Portal accession: CPX-3092
Also called: skeletal muscle ryanodine receptor complex; skeletal muscle-type ryanodine receptor complex; skeletal muscle calcium release channel complex; Type 1 ryanodine receptor complex

A large homotetrameric intracellular calcium channel predominantly of the skeletal muscle that is crucial for excitation-contraction (E-C) coupling. Following the depolarization of the transverse tubule (T-tubule) membrane, RyR1 opening releases Ca2+ stored in the sarcoplasmic reticulum (SR) into the myoplasm. This increase of cytoplasmic Ca2+ triggers the interaction of actin and myosin that causes contraction of the muscle fibers. Implicated in skeletal muscle development, ossification, dermatogenesis and cardiovascular development. Expressed in the brain, where it can mediate the NO-induced release of Ca2+ from intracellular stores in neurons. The E-C coupling involves the mechanical interaction between RyR1 in the SR and DHPR (also known as L-type Ca2+ channel, CPX-3191) in the T-tubule. There is some evidence to suggest that this happens through the direct physical interaction of the two channels. FKBP12 binds and co-purifies with RyR1, but the intrinsic isomerase activity is not essential for RyR effects. FKBP is believed to physically stabilize the coordinated gating of the four RyRs in one RyR homotetramer and may be involved in the physical coupling between RyR tetramers. RyR1 physically interacts with various other proteins, small molecules and ions that modulate its activity: Low Ca+2 concentration activates RyR1, by binding to specific high-affinity Ca+2 sites. High Ca+2 concentration inhibits RyR1, by binding to less specific low-affinity Ca+2 sites. S100A1 binds speciﬁcally to the puriﬁed RyR1 in a Ca2+ dependent manner, at regions overlapping with CaM binding sites, and enhances the open probability of RyR1 reconstituted in lipid bilayers. TRDN, ASPH, CACNA1S, Homer-1c and ATP stimulates RyR1 channel activity. Calmodulin with bound calcium inhibits the RYR1 channel activity, as is binding to magnesium ions (Mg+2).

Properties: The functional form of the Ryr1 calcium channel is a 30 S homotetramer of negatively charged and cooperatively coupled subunits of high molecular weight. There is in vitro evidence for homodimer and homotrimer formation, but no evidence for functional relevance of these complexes. MW (tetramer) = 2.2MDa The calcium release channel activity resides in the C-terminal region while the remaining part of the protein constitutes the foot structure spanning the junctional gap between the sarcoplasmic reticulum (SR) and the T-tubule. The basic architecture can be described as a mushroom, with a large cup representing ~80% of the volume located in the cytoplasm and the stalk crossing the membrane into the SR/ER lumen. The large cytoplasmic domain is the site of interactions with a large number of the modulators of channel activity. Specifically, the corners of the cytoplasmic area, also called clamps, are the sites of interactions with modulators. RyRs are arrayed in the SR and the clamps are likely to participate in intermolecular interactions with neighbouring RyRs. The large cytoplasmic domain is also the site of mutations that underlie the RyR channelopathies.

Gene Ontology: calcium ion binding (GO:0005509); ryanodine receptor complex (GO:1990425); ryanodine-sensitive calcium-release channel activity (GO:0005219); calcium ion transmembrane transport (GO:0070588); sarcoplasmic reticulum membrane (GO:0033017); calmodulin binding (GO:0005516)